Relations of Homo sapiens TRIM6 in Comparative Toxicogenomics Database, through Pathway Commons
Gene-to-gene relations here were derived automatically, often by joining two papers through a shared chemical. They need not mean that one gene acts on the other.

TRIM6 has its expression controlled by INS [PMID 28628672]; NOG [PMID 27188386]; PPARA [PMID 19710929].
TRIM6 is affected by 3,4-dichloroaniline [PMID 24172598]; 3-isobutyl-1-methyl-7H-xanthine [PMID 28628672]; Arsenic [PMID 25304211]; CGP 52608 [PMID 28238834]; N(alpha)-methyl-L-tryptophan [PMID 31054353]; aflatoxin B1 [PMID 20106945, 27153756, 30157460]; all-trans-retinoic acid [PMID 23830798]; aristolochic acid A [PMID 33212167]; benzo[a]pyrene [PMID 27901495]; bis(2-ethylhexyl) phthalate [PMID 31163220]; bisphenol A [PMID 28628672]; bisphenol F [PMID 28628672]; calcitriol [PMID 16002434]; copper(II) oxide [PMID 22077320]; cyclosporin A [PMID 20106945]; cytarabine [PMID 21198554]; dexamethasone [PMID 28628672]; diuron [PMID 24172598]; dorsomorphin [PMID 27188386]; entinostat [PMID 26272509, 27188386]; indometacin [PMID 28628672]; lithium chloride [PMID 23527032]; methylmercury chloride [PMID 23179753]; nickel atom [PMID 24768652, 25583101]; panobinostat [PMID 26272509, 27188386].
TRIM6 is affected by phenylmercury acetate [PMID 26272509, 27188386]; pirinixic acid [PMID 19710929]; rotenone [PMID 29331484]; silicon dioxide [PMID 25895662]; sodium dodecyl sulfate [PMID 31734321]; temozolomide [PMID 31758290]; trichostatin A [PMID 24935251, 26272509, 26705709, 27188386]; valproic acid [PMID 23179753, 24383497, 24935251, 25979313, 26272509, 27188386 and 2 more].
TRIM6 is in a complex with RORA.